L-histidine biosynthesis in Leifsonia xyli subsp. xyli (strain CTCB07)

Class: Amino-acid biosynthesis

Sub-pathway: L-histidine from 5-phospho-alpha-D-ribose 1-diphosphate
Step 2 of 9: Phosphoribosyl-ATP pyrophosphatase, gene hisE (Lxx11210), UniProt Q6AF75, EC 3.6.1.31
  1-(5-phospho-beta-D-ribosyl)-ATP + H2O = 1-(5-phospho-beta-D-ribosyl)-5'-AMP + diphosphate + H(+) [RHEA:22828]
  Location: Cytoplasm
  Evidence for the pathway: by sequence model
Step 3 of 9: Phosphoribosyl-AMP cyclohydrolase, gene hisI (Lxx11240), UniProt Q6AF72, EC 3.5.4.19
  1-(5-phospho-beta-D-ribosyl)-5'-AMP + H2O = 1-(5-phospho-beta-D-ribosyl)-5-[(5-phospho-beta-D-ribosylamino)methylideneamino]imidazole-4-carboxamide [RHEA:20049]
  Cofactors: Mg(2+), Zn(2+)
  Location: Cytoplasm
  Function: Catalyzes the hydrolysis of the adenine ring of phosphoribosyl-AMP.
  Evidence for the pathway: by sequence model
Step 4 of 9: 1-(5-phosphoribosyl)-5-[(5-phosphoribosylamino)methylideneamino] imidazole-4-carboxamide isomerase, gene hisA (Lxx15830), UniProt Q6AE15, EC 5.3.1.16
  1-(5-phospho-beta-D-ribosyl)-5-[(5-phospho-beta-D-ribosylamino)methylideneamino]imidazole-4-carboxamide = 5-[(5-phospho-1-deoxy-D-ribulos-1-ylimino)methylamino]-1-(5-phospho-beta-D-ribosyl)imidazole-4-carboxamide [RHEA:15469]
  Location: Cytoplasm
  Evidence for the pathway: by sequence model
Step 5 of 9: Imidazole glycerol phosphate synthase subunit HisF, gene hisF (Lxx11230), UniProt Q6AF73, EC 4.3.2.10
  5-[(5-phospho-1-deoxy-D-ribulos-1-ylimino)methylamino]-1-(5-phospho-beta-D-ribosyl)imidazole-4-carboxamide + L-glutamine = D-erythro-1-(imidazol-4-yl)glycerol 3-phosphate + 5-amino-1-(5-phospho-beta-D-ribosyl)imidazole-4-carboxamide + L-glutamate + H(+) [RHEA:24793]
  Location: Cytoplasm
  Function: IGPS catalyzes the conversion of PRFAR and glutamine to IGP, AICAR and glutamate. The HisF subunit catalyzes the cyclization activity that produces IGP and AICAR from PRFAR using the ammonia provided by the HisH subunit.
  Evidence for the pathway: by sequence model
Step 5 of 9: Imidazole glycerol phosphate synthase subunit HisH, gene hisH (Lxx15840), UniProt Q6AE14, EC 4.3.2.10, 3.5.1.2
  5-[(5-phospho-1-deoxy-D-ribulos-1-ylimino)methylamino]-1-(5-phospho-beta-D-ribosyl)imidazole-4-carboxamide + L-glutamine = D-erythro-1-(imidazol-4-yl)glycerol 3-phosphate + 5-amino-1-(5-phospho-beta-D-ribosyl)imidazole-4-carboxamide + L-glutamate + H(+) [RHEA:24793]
  L-glutamine + H2O = L-glutamate + NH4(+) [RHEA:15889]
  Location: Cytoplasm
  Function: IGPS catalyzes the conversion of PRFAR and glutamine to IGP, AICAR and glutamate. The HisH subunit catalyzes the hydrolysis of glutamine to glutamate and ammonia as part of the synthesis of IGP and AICAR. The resulting ammonia molecule is channeled to the active site of HisF.
  Evidence for the pathway: by sequence model
Step 6 of 9: Imidazoleglycerol-phosphate dehydratase, gene hisB (Lxx15850), UniProt Q6AE13, EC 4.2.1.19
  D-erythro-1-(imidazol-4-yl)glycerol 3-phosphate = 3-(imidazol-4-yl)-2-oxopropyl phosphate + H2O [RHEA:11040]
  Location: Cytoplasm
  Evidence for the pathway: by sequence model
Step 9 of 9: Histidinol dehydrogenase, gene hisD (Lxx15120), UniProt Q6AE76, EC 1.1.1.23
  L-histidinol + 2 NAD(+) + H2O = L-histidine + 2 NADH + 3 H(+) [RHEA:20641]
  Cofactors: Zn(2+)
  Function: Catalyzes the sequential NAD-dependent oxidations of L-histidinol to L-histidinaldehyde and then to L-histidine.
  Evidence for the pathway: by sequence model
